Organism: Rhodopseudomonas palustris (strain ATCC BAA-98 / CGA009)

Sub-pathway: 3-deoxy-D-manno-octulosonate from D-ribulose 5-phosphate
Step 2 of 3: 2-dehydro-3-deoxyphosphooctonate aldolase, gene kdsA (RPA2879), UniProt P61657, EC 2.5.1.55
  D-arabinose 5-phosphate + phosphoenolpyruvate + H2O = 3-deoxy-alpha-D-manno-2-octulosonate-8-phosphate + phosphate [RHEA:14053]
  Location: Cytoplasm
  Evidence for the pathway: by sequence model

Pathway: 3-deoxy-D-manno-octulosonate biosynthesis (carbohydrate biosynthesis) in Rhodopseudomonas palustris (strain ATCC BAA-98 / CGA009).
